Candidate Homo sapiens genes, from OCR of the figure and alias matching: CTRL, CD36, ME1, ACADM, FABP3, FABP4, ACOX3, LPL, AQP7
Candidate Mus musculus genes, from OCR of the figure and alias matching: Ctrl, Cd36, Me1, Acadm, Scd1, Fabp3, Fabp4, Acox3, Lpl, Aqp7

Caption: Schematic of gene expression changes in the PPAR signaling pathway in the liver under graded heat stress conditions. Gene expression changes shown in boxes are based on the average values from RT‐qPCR experiments across treatment groups. Green indicates downregulation; red indicates upregulation
Paper: Temperature‐Gradient Transcriptomic Atlas Reveals the PPAR Signaling Pathway Dysfunction in Heat Stroke Induced Liver Injury. Ying Zhu, et al. FASEB Bioadv. 2026 Mar;8(3). PMC13093754, F6
Pathway figure: Gene expression changes in the PPAR signaling pathway in the liver under graded heat stress conditions
